phytochelatins biosynthesis

1 reaction in ModelSEED biochemistry, ordered through shared intermediates.

1. phytochelatin synthase (rxn17491): Glycine => GSH. EC 2.3.2.15

Classes: Detoxification

Contained in: homophytochelatin biosynthesis